Gluconeogenesis in Rhodococcus jostii (strain RHA1)

Class: Carbohydrate biosynthesis

Member: Glucose-6-phosphate isomerase 1, gene pgi1 (RHA1_ro05567), UniProt Q0S539, EC 5.3.1.9
  alpha-D-glucose 6-phosphate = beta-D-fructose 6-phosphate [RHEA:11816]
  Location: Cytoplasm
  Evidence for the pathway: by sequence model
Member: Glucose-6-phosphate isomerase 2, gene pgi2 (RHA1_ro11063), UniProt Q0RVH6, EC 5.3.1.9
  alpha-D-glucose 6-phosphate = beta-D-fructose 6-phosphate [RHEA:11816]
  Location: Cytoplasm
  Function: Catalyzes the reversible isomerization of glucose-6-phosphate to fructose-6-phosphate.
  Evidence for the pathway: by sequence model
Member: Glucose-6-phosphate isomerase 3, gene pgi3 (RHA1_ro11167), UniProt Q0RV72, EC 5.3.1.9
  alpha-D-glucose 6-phosphate = beta-D-fructose 6-phosphate [RHEA:11816]
  Location: Cytoplasm
  Function: Catalyzes the reversible isomerization of glucose-6-phosphate to fructose-6-phosphate.
  Evidence for the pathway: by sequence model
Member: Glucose-6-phosphate isomerase 4, gene pgi4 (RHA1_ro11327), UniProt Q0RUR2, EC 5.3.1.9
  alpha-D-glucose 6-phosphate = beta-D-fructose 6-phosphate [RHEA:11816]
  Location: Cytoplasm
  Function: Catalyzes the reversible isomerization of glucose-6-phosphate to fructose-6-phosphate.
  Evidence for the pathway: by sequence model
Member: Triosephosphate isomerase, gene tpiA (RHA1_ro07179), UniProt Q0S0J3, EC 5.3.1.1
  D-glyceraldehyde 3-phosphate = dihydroxyacetone phosphate [RHEA:18585]
  Location: Cytoplasm
  Evidence for the pathway: by sequence model
